Possible Homo sapiens genes, matched automatically to the figure's text: CASP4, CASP5, CASP14, CASP10, CASP3, CASP12, CASP9, CASP7, CASP2, CASP8, CASP1, CASP6

Caption: The life cycle of ORF57 protein. KSHV ORF57 features an intrinstically disordered N-terminal domain and a highly structured C-terminal domain. This protein is translated initially as a monomeric protein and undergoes the protein N-terminal phosphorylation by host CKII or other kinases. The monomeric form of ORF57 subjects to cleavage by caspase 7 or degradation via proteasomal pathway. Two phosphorylated monomeric ORF57 polypeptides dimerize through the C-terminal α-helixes 7–9, resulting in the formation of an ORF57 homodimer. ORF57 homodimers interact with cellular protein-RNA complexes to exert various functions of ORF57 and otherwise may subject to caspase 7 digestion. This figure is reproduced with permission from [].
Paper: KSHV ORF57, a Protein of Many Faces. Vladimir Majerciak, et al. Viruses. 2015 Feb;7(2):604-633. PMC4353906, F5
Pathway figure: Life cycle of ORF57 protein
